1,2-didecanoylglycerol
Myocastor coypus, Comparative Toxicogenomics Database, MeSH C044297

Interactions in context:
- PNLIPRP2 protein results in increased metabolism of 1,2-didecanoylglycerol (PMID 9822688)
